A glycan

Properties
- Mass: 1231.1 (Cer)
- Composition: (Gal)2 (GalNAc)1 (Glc)1 (Kdn)1 (Neu5Ac)1 (Cer)1

The glycan described above: GD1a analog
KEGG glycan G04640
Also called: (Gal)2 (GalNAc)1 (Glc)1 (Kdn)1 (Neu5Ac)1 (Cer)1

Cross-references
- CCSD
- GlyTouCan: G39783SA
- JCGGDB: JCGG-STR030258
- GlycoEpitope: EP0104
